SEED subsystem: carbazol degradation cluster

Functional roles, each with the reactions it catalyses.

4-hydroxy-2-oxovalerate aldolase (EC 4.1.3.-)
  rxn00540: Pyruvate + Acetaldehyde <=> 4-Hydroxy-2-oxovalerate

Class: Metabolism of Aromatic Compounds